MIBiG BGC0003222: Fusaric acid

Organism:  Fusarium verticillioides 7600 (alternative strain name: M-3125) (NCBI taxon 334819)
Biosynthetic class: PKS, Type I
Locus: CM000580, positions 754227-809209. Evidence linking the locus to the compound: Gene expression correlated with compound production [doi:10.1094/MPMI-09-14-0264-R]; Knock-out studies [doi:10.1094/MPMI-09-14-0264-R]
Annotation: completeness unknown, quality questionable.

Compounds
- Fusaric acid: C10H13NO2, 179.0946 Da; SMILES CCCCC1=CN=C(C=C1)C(=O)O; bioactivity: Cytotoxicity, Cytotoxicity (tested, not observed); structure evidence: NMR [doi:10.7164/antibiotics.22.228]; NMR [doi:10.1021/jf200628r]; database ids npatlas:NPA032539

References: doi:10.1094/MPMI-09-14-0264-R, doi:10.7164/antibiotics.22.228, doi:10.1021/jf200628r, doi:10.1001/archpsyc.1974.01760170049008, doi:10.1139/b04-067, doi:10.1007/s00299-023-03084-9, doi:10.1111/mpp.12536